PP2A-A (protein phosphatase 2(2A) structural/regulatory subunit)
Signalling relations curated in SPIKE. Organism: Homo sapiens.
family of structural subunits (A) of protein phosphatase 2 (formerly PP2A)

Family with members: PPP2R1A, PPP2R1B